PLEKHG3: pathway-derived functional interactions
Reactome functional interaction network. Organism: Homo sapiens.

- PLEKHG3 acts on [catalysis] CDC42.
- PLEKHG3 is functionally linked, without direction, to [same complex, shared input] RHOG.